MNXR189404: quinaldate 4-oxidoreductase

Reaction: AH2 + kynurenate = A + quinaldate + H2O
Not balanced or not checked.
Compounds:
- AH2 (MNXM1105763; chebi:17499), H4*, charge 0, SMILES [H][*]([H])([H])[H]
- kynurenate (MNXM1113; chebi:58454), C10H6NO3, charge -1, SMILES O=C([O-])C1=NC2=C(C=CC=C2)C(O)=C1
- A (MNXM35; chebi:13193), H4*, charge 0, SMILES [H][*]([H])([H])[H]
- quinaldate (MNXM4797; chebi:19775), C10H6NO2, charge -1, SMILES O=C([O-])C1=NC2=C(C=CC=C2)C=C1
- H2O (WATER; mnx:WATER), H2O, charge 0, SMILES [H]O[H]
EC numbers: 1.3.99.18 (quinaldate 4-oxidoreductase)

The same reaction in each source database:
- Rhea 16697: quinaldate + A + H2O = kynurenate + AH2
